Pathway: UMP biosynthesis via de novo pathway
Organism: Pyrococcus furiosus (strain ATCC 43587 / DSM 3638 / JCM 8422 / Vc1)

Class: Pyrimidine metabolism

Sub-pathway: (S)-dihydroorotate from bicarbonate
Step 1 of 3: Carbamoyl phosphate synthase small chain, gene carA (PF1713), UniProt Q8U086, EC 6.3.5.5
  hydrogencarbonate + L-glutamine + 2 ATP + H2O = carbamoyl phosphate + L-glutamate + 2 ADP + phosphate + 2 H(+) [RHEA:18633]
  L-glutamine + H2O = L-glutamate + NH4(+) [RHEA:15889]
  Function: Small subunit of the glutamine-dependent carbamoyl phosphate synthetase (CPSase). CPSase catalyzes the formation of carbamoyl phosphate from the ammonia moiety of glutamine, carbonate, and phosphate donated by ATP, constituting the first step of 2 biosynthetic pathways, one leading to arginine and/or urea and the other to pyrimidine nucleotides. The small subunit (glutamine amidotransferase) binds and cleaves glutamine to supply the large subunit with the substrate ammonia.
  Evidence for the pathway: by sequence model
Step 1 of 3: Carbamoyl phosphate synthase large chain, gene carB (PF1714), UniProt Q8U085, EC 6.3.4.16, 6.3.5.5
  hydrogencarbonate + L-glutamine + 2 ATP + H2O = carbamoyl phosphate + L-glutamate + 2 ADP + phosphate + 2 H(+) [RHEA:18633]
  hydrogencarbonate + NH4(+) + 2 ATP = carbamoyl phosphate + 2 ADP + phosphate + 2 H(+) [RHEA:18029]
  Cofactors: Mg(2+), Mn(2+)
  Evidence for the pathway: by sequence model
Step 2 of 3: Aspartate carbamoyltransferase catalytic subunit, gene pyrB (PF0599), UniProt Q8U373, EC 2.1.3.2
  carbamoyl phosphate + L-aspartate = N-carbamoyl-L-aspartate + phosphate + H(+) [RHEA:20013]
  Evidence for the pathway: by sequence model
Step 3 of 3: Dihydroorotase, gene pyrC (PF0189), UniProt Q8U4A0, EC 3.5.2.3
  (S)-dihydroorotate + H2O = N-carbamoyl-L-aspartate + H(+) [RHEA:24296]
  Cofactors: Zn(2+)
  Function: Catalyzes the reversible cyclization of carbamoyl aspartate to dihydroorotate.
  Evidence for the pathway: by sequence model

Sub-pathway: orotate from (S)-dihydroorotate (NAD(+) route)
Step 1 of 1: Dihydroorotate dehydrogenase B (NAD(+)), catalytic subunit, gene pyrD (PF1539), UniProt Q8U0P6, EC 1.3.1.14
  (S)-dihydroorotate + NAD(+) = orotate + NADH + H(+) [RHEA:13513]
  Cofactors: FMN
  Location: Cytoplasm
  Function: Catalyzes the conversion of dihydroorotate to orotate with NAD(+) as electron acceptor.
Step 1 of 1: Probable dihydroorotate dehydrogenase B (NAD(+)), electron transfer subunit, gene pyrK (PF0188), UniProt P58888
  Cofactors: [2Fe-2S] cluster, FAD
  Function: Responsible for channeling the electrons from the oxidation of dihydroorotate from the FMN redox center in the PyrD type B subunit to the ultimate electron acceptor NAD(+).
  Evidence for the pathway: by sequence model

Sub-pathway: UMP from orotate
Step 1 of 2: Orotate phosphoribosyltransferase, gene pyrE (PF1034), UniProt P58861, EC 2.4.2.10
  orotidine 5'-phosphate + diphosphate = orotate + 5-phospho-alpha-D-ribose 1-diphosphate [RHEA:10380]
  Cofactors: Mg(2+)
  Evidence for the pathway: by sequence model
Step 2 of 2: Orotidine 5'-phosphate decarboxylase, gene pyrF (PF1114), UniProt Q8U1U1, EC 4.1.1.23
  orotidine 5'-phosphate + H(+) = UMP + CO2 [RHEA:11596]
  Evidence for the pathway: by sequence model
